Caption: Illustration of changes in cAMP–pCREB and MAPK–SRE signaling pathways induced by agonist actions at NTR1–D2R heterodimers and at NTR1 receptor homodimers and D2 receptor homodimers. NT produces via an antagonistic allosteric NTR1–D2 receptor–receptor interaction a reduction in the D2R agonist-induced activation of Gi/o leading to a marked reduction of activity in the cAMP–pCREB pathway. Instead, β-arrestin-mediated internalization and signaling may be favored due to a biased modulation of the D2R protomer via the allosteric receptor–receptor interaction in the heterodimer (see left part). The coagonist treatment also results in a facilitatory interaction in the activation of the MAPK–SRE pathway, which may take place in this signaling pathway at the level of PKC. Thus, the NTR1 agonist can activate the NTR1 protomer, which activates the MAPK–SRE pathway via Gq/11–PLC–PKC. The D2R agonist can target the D2R protomer and produce its activation of the MAPK–SRE pathway via several mechanisms, including β-arrestin–PI3k–PKC or β-arrestin–Scr–PKC (see left part). It should also be noted that this facilitatory interaction can also involve the D2R receptor homodimers and the NTR1 receptor homodimers (see right part). However, the facilitatory interaction may become stronger in the NTR1–D2R heteromer signaling since the NT protomer-induced antagonism of D2R protomer-mediated Gi/o signaling may favor the switch toward β-arrestin recruitment and signaling.
Paper: Diversity and Bias through Receptor–Receptor Interactions in GPCR Heteroreceptor Complexes. Focus on Examples from Dopamine D2 Receptor Heteromerization. Kjell Fuxe, et al. Front Endocrinol (Lausanne). 2014;5:71. PMC4026686, F1
Pathway figure: Illustration of changes in cAMP–pCREB and MAPK–SRE signaling pathways induced by agonist actions at NTR1–D2R heterodimers and at NTR1 receptor homodimers and D2 receptor homodimers
